Type: protein
Organism: Homo sapiens

Curated causal relations that act on it:
1. Ub:E2 (complex: E2 conjugating enzyme, Ubiquitin) up-regulates the activity of [this protein] by ubiquitination.
  Evidence (PMID 34199813; Homo sapiens): The ubiquitination process is mediated sequentially by three classes of enzymes consisting of a Ub-activating enzyme E1, a Ub-conjugating enzyme E2, and a Ub ligase E3. Ub is first activated by E1 in an adenosine 5′-triphosphate (ATP)-dependent manner t

Regulated entity: MEX3C
Identifier: Q5U5Q3
Protein name: RNA-binding E3 ubiquitin-protein ligase MEX3C